# 14-Deacetylnudicauline
KEGG compound C08673

Properties:
Formula: C36H48N2O10
Exact mass: 668.3309
Mol weight: 668.77

Classification:
Phytochemical compounds > Alkaloids > Alkaloids derived by amination reactions > Terpenoid alkaloids

Cross-references:
CAS: 119347-24-9
PubChem: 10866
ChEBI: 754
KNApSAcK: C00001629
J-GLOBAL: J492.837G
